# Esophageal cancer
Organism: Homo sapiens
Source: UniProt tissue, tissue

Members (5):
FAT2, GNG7, IFITM1, PTTG1, RBBP6